Text mining of the figure suggests these Homo sapiens genes: FGF2, EGFR, MT1M, EGF, IGFBP3, IGFBP4, AXL, GAS6, PTEN, MTOR, IGF1R

Caption: A complex network of cell signaling pathways and genetic alterations associated with cancer cell growth and proliferation. It highlights key receptors such as EGFR, FGFR1, and IGF1R, activated by their corresponding ligands, leading to downstream signaling via pathways like RAS-RAF-MEK-ERK and PI3K-AKT-mTOR. Various gene mutations and amplifications, such as EGFR mutations and HER2 amplifications, result in abnormal signaling activity. The figure also covers processes related to cancer, including gene fusions, transcriptions, and the histological transformation of NSCLC to other types, involving EMT. Additionally, it outlines interactions between molecules, highlighting activation and inhibition dynamics, which are influenced by factors like AXL activation and PTEN loss. EGFR, epidermal growth factor receptor; EMT, epithelial-mesenchymal transition; NSCLC, non-small cell lung cancer
Paper: The resistance landscape of EGFR tyrosine kinase inhibitors in advanced non-small cell lung cancer: molecular mechanisms and novel therapeutic strategies. Shuotong Liu, et al. Transl Lung Cancer Res. 2026 Apr 26;15(4). PMC13186667, F5
Pathway figure: Complex network of cell signaling pathways and genetic alterations associated with cancer cell growth and proliferation
